Pathway figure: Intracellular evidence of bottleneck nodes in initial catabolic pathways of phenolic acid substrates
Paper: Quantitative decoding of coupled carbon and energy metabolism in Pseudomonas putida for lignin carbon utilization. Nanqing Zhou, et al. Commun Biol. 2025;8(NA). PMC12397404, F1

Caption: A Schematic illustration of cofactor investment and production in the peripheral pathway and central carbon metabolism. B Intracellular levels of metabolites involved in FER and VAN utilization in the coniferyl branch; the colored arrows indicate the catabolic entry of the different substrates, blue arrow for FER and orange arrow for VAN. C Intracellular levels of intermediates involved in COU and 4HB utilization; the colored arrows indicate the catabolic entry of the different substrates, blue arrow for COU and orange arrow for 4HB. In A, the white crosses are to represent the reported lack of carbon flux through the oxPPP and Entner–Doudoroff pathway during gluconeogenetic substrate metabolism48; the oxPPP reactions91 were therefore not involved in cofactor production during the metabolism of the phenolic acids. Only NADH was reported to be produced during formaldehyde and formate oxidation based on previous studies92,93. In B, C red bowties indicate the identified bottlenecks. B.D. below detection limit. FER ferulate, FER-CoA feruloyl-CoA, COU p-coumarate, COU-CoA p-coumaroyl-CoA, GSH glutathione, GSSG glutathione disulfide. Data in (B, C) are shown as mean ± standard deviation of four independent biological replicates (n = 4)
